Thiamine phosphate (SMP0516257)

Organism: Methanocaldococcus jannaschii
Category: Metabolite Pathway / Metabolic

Proteins:
cAMP-activated global transcriptional regulator CRP; Thiazole synthase; Transcriptional regulator

Genes in the diagram:
crp, thi4, thiR

Compounds and other labels in the diagram:
4-Amino-5-hydroxymethyl-2-methylpyrimidine; 4-Methyl-5-(2-phosphoethyl)-thiazole; Activator binding site; D-Glucose; Gluconeogenesis; L-Malic acid; operator; Promoter; Protein; terminator; Thiamine; Thiamine monophosphate; transcriptional regulator

Summary:
ThiR controlls thiamine biosynthesis and transport genes in diverse lineages in the Crenarchaeota phylum as well as in the Halobacteria and Thermococci classes of the Euryarchaeota. ThiR regulators are composed of an N-terminal DNA-binding domain and a C-terminal ligand-binding domain. In addition to thiamine biosynthesis genes, the reconstructed ThiR regulons include various transporters for thiamine and its precursors. The thiamine phosphate effector pathway is part of the broader thiamine (vitamin B1) biosynthetic system and is regulated by the transcriptional regulator ThiR ThiR is a DNA-binding transcriptional regulator that senses thiamine phosphate levels and controls the expression of genes involved in thiamine precursor biosynthesis and recycling. When thiamine phosphate levels are low, ThiR activates expression of its target genes to restore adequate levels of thiamine derivatives. Key genes in the ThiR regulog include: thi4 – Encodes thiazole synthase, a key enzyme that catalyzes the formation of the thiazole moiety of thiamine. Thi4 is essential for de novo thiamine biosynthesis and contains an iron-sulfur cluster involved in sulfur transfer. thiDN – A fusion gene encoding two enzymatic activities: ThiD: A hydroxymethylpyrimidine kinase that phosphorylates pyrimidine intermediates in the thiamine biosynthesis pathway. ThiN: Functions in downstream phosphorylation and conversion of thiamine intermediates, supporting their incorporation into TMP and ultimately TPP.

References:
PMID 27920295, PMID 6280141, PMID 6280140, PMID 9278503